Intracellular signaling activated through FGFRs
Cellular Signaling by Fibroblast Growth Factors (FGFs) and Their Receptors (FGFRs) in Male Reproduction. Leanne M. Cotton, et al. Endocr Rev. 2008 Apr;29(2):193-216. PMC2528845, F2

Intracellular signaling activated through FGFRs. Formation of the FGF-Syndecan/heparin-FGFR complex leads to receptor autophosphorylation and activation of intracellular signaling cascades of the Ras/MAPK pathway, the PI3K/Akt pathway (left), and the PLCγ/Ca2+ /PKC pathway (right) (,,,). Syndecans facilitate the binding of FGFs to FGFRs, forming a ternary structure. EphA receptors induce tyrosine phosphorylation of FGFRs and FRS2 by forming a complex with the FGFR. The Ras/MAPK signaling cascade is activated by the binding of Grb2 to phosphorylated FRS2. The subsequent formation of the Grb2/SOS complex results in the activation of Ras. There are three routes by which FGFRs are able to activate the PI3K/Akt pathway: Gab1 can bind to FRS2 indirectly via Grb2, resulting in the tyrosine phosphorylation and activation of the PI3K/Akt pathway (,); PI3K can bind directly to a phosphorylated tyrosine residue of the FGFR (); and lastly, activated Ras can induce membrane localization and activation of the PI3K catalytic subunit (). The negative feedback signals that are mediated by or imposed on FRS2 are marked by the dotted line (). The PLCγ/Ca2+pathway is activated when autophosphorylation on a tyrosine residue in the carboxy terminal tail of the FGFR creates a specific binding site for the SH2 domain of PLCγ (). The last activated components of the above-mentioned signal transduction cascades translocate into the nucleus and phosphorylate specific transcription factors of the Ets family, which in turn activate expression of FGF target genes. DAG, Diacylglycerol; IP3, inositol-1,4,5-triphosphate; SOS, son of sevenless.

Candidate Homo sapiens genes, from OCR of the figure and alias matching: FRS2, GRB2, GAB1, SHE
